Stem cell and progenitor fate in the mammalian intestine: Notch and lateral inhibition in homeostasis and disease
Stem cell and progenitor fate in the mammalian intestine: Notch and lateral inhibition in homeostasis and disease. Rocio Sancho, et al. EMBO Rep. 2015 May;16(5):571-581. PMC4428041, Figure 2

Notch signalling is initiated when a cell-surface-expressed Delta ligand binds to the Notch receptor expressed on an opposing cell surface. The membrane-tethered Notch is then cleaved by ADAM10 and then by the γ-secretase complex to release the intracellular fragment of Notch (NICD). This translocates to the nucleus and assembles into a transcriptional activation complex that relieves repression of Notch target genes such as the Hes family. The Hes family of transcriptional repressors controls Delta and a variety of differentiation/proliferation genes. An important function of the Notch pathway is in lateral inhibition—an interaction between equal adjacent cells that serves to drive them towards different final states. The basic principle of lateral inhibition is that activation of Notch represses production of the Notch ligand (Delta). Consequently, the cell with lower Notch activity produces more ligand (a status reinforced by derepression of the transcription factor Atoh1, which directly activates Delta transcription). More ligand at the cell surface activates Notch signalling in the neighbouring cell which results in reduced ligand production in that cell. This in turn enables the cell with lower Notch activity to increase its ligand production even further, because it receives a weakened inhibitory signal back from its neighbours. The effect of this feedback loop is that any initial difference in Notch activity between them, whether stochastic or genetically controlled, is amplified to drive the neighbouring cells into opposite Notch-level status and hence into different developmental pathways. Notch plays an important role in maintaining the intestinal stem cell pool: Paneth cells, and perhaps other sources, provide a constant Notch ligand stimulus to ISCs. In the TA compartment, Notch-high progenitors will differentiate to enterocytes while they will push neighbouring cells to commit to a secretory fate.

Possible Homo sapiens genes, matched automatically to the figure's text: HES1, HES7, NOTCH2, HES5, HES6, HES4, NOTCH1, HES2, HES3, NOTCH3, NOTCH4, ATOH1
